A human gene variant entry

Variations
mutation G12D; ClinVar: 12582; dbSNP: rs121913529; COSM: 521
mutation G12V; ClinVar: 12583; dbSNP: rs121913529; COSM: 520
mutation G13D; ClinVar: 12580; dbSNP: rs112445441; COSM: 532
mutation G12C; ClinVar: 12578; dbSNP: rs121913530; COSM: 516

Networks
ERK signaling (cancer) (nt06210)
Other RAS signaling (cancer) (nt06213)
PI3K signaling (cancer) (nt06214)
Colorectal cancer (nt06260)
Gastric cancer (nt06261)
Pancreatic cancer (nt06262)
Non-small cell lung cancer (nt06266)
Melanoma (nt06268)
Endometrial cancer (nt06271)
Thyroid cancer (nt06274)
Acute myeloid leukemia (nt06275)
MAPK signaling (nt06526)
PI3K signaling (nt06530)

Diseases
Acute myeloid leukemia (H00003)
Non-small cell lung cancer (H00014)
Gastric cancer (H00018)
Pancreatic cancer (H00019)
Colorectal cancer (H00020)
Endometrial cancer (H00026)
Thyroid cancer (H00032)
Melanoma (H00038)

Drugs that target it
Adagrasib: D12301<US>
Opnurasib: D13038
Sotorasib: D12055<JP/US>

This variant is KRAS mutation.
KEGG variant 3845v1, Homo sapiens
Type: Gain of function
Gene: KRAS  KRAS proto-oncogene, GTPase

References
Prior IA et al. A comprehensive survey of Ras mutations in cancer. Cancer Res 72:2457-67 (2012) doi:10.1158/0008-5472.CAN-11-2612
Bowen DT et al. RAS mutation in acute myeloid leukemia is associated with distinct cytogenetic subgroups but does not influence outcome in patients younger than 60 years. Blood 106:2113-9 (2005) doi:10.1182/blood-2005-03-0867
